Digalactosyldiacylglycerol (1-(9Z,12Z,15Z)-octadecatrienoyl,2-hexadecanoyl, 18:3(9Z,12Z,15Z)/16:0) (cpd30246) in ModelSEED biochemistry

Formed in:
- 4 NADPH + O2 + Oxidizedferredoxin + Digalactosyldiacylglycerol (1-(9Z,12Z)-octadecadienoyl,2-hexadecanoyl, 18:2(9Z,12Z)/16:0) <=> 2 H2O + 4 NADP + Reducedferredoxin + Digalactosyldiacylglycerol (1-(9Z,12Z,15Z)-octadecatrienoyl,2-hexadecanoyl, 18:3(9Z,12Z,15Z)/16:0) (rxn34918)
Consumed in:
- H2O + Digalactosyldiacylglycerol (1-(9Z,12Z,15Z)-octadecatrienoyl,2-hexadecanoyl, 18:3(9Z,12Z,15Z)/16:0) <=> Galactose + Monogalactosyldiacylglycerol (1-(9Z,12Z,15Z)-octadecatrienoyl,2-hexadecanoyl, 18:3(9Z,12Z,15Z)/16:0) (rxn34909)